IMP biosynthesis via de novo pathway in Gallus gallus (Chicken)

Class: Purine metabolism

Sub-pathway: N(1)-(5-phospho-D-ribosyl)glycinamide from 5-phospho-alpha-D-ribose 1-diphosphate
Step 1 of 2: Amidophosphoribosyltransferase, gene PPAT, UniProt P28173, EC 2.4.2.14
  5-phospho-alpha-D-ribose 1-diphosphate + L-glutamine + H2O => 5-phospho-beta-D-ribosylamine + L-glutamate + diphosphate [RHEA:14905] PMID:2123487
  Cofactors: Mg(2+), [4Fe-4S] cluster
  Function: Catalyzes the formation of phosphoribosylamine from phosphoribosylpyrophosphate (PRPP) and glutamine.
  Evidence for the pathway: experimental (PMID:2123487)
Step 2 of 2: Trifunctional purine biosynthetic protein adenosine-3, gene GART, UniProt P21872, EC 6.3.4.13, 6.3.3.1, 2.1.2.2
  5-phospho-beta-D-ribosylamine + glycine + ATP => N(1)-(5-phospho-beta-D-ribosyl)glycinamide + ADP + phosphate + H(+) [RHEA:17453] PMID:2147474
  2-formamido-N(1)-(5-O-phospho-beta-D-ribosyl)acetamidine + ATP => 5-amino-1-(5-phospho-beta-D-ribosyl)imidazole + ADP + phosphate + H(+) [RHEA:23032] PMID:2147474
  N(1)-(5-phospho-beta-D-ribosyl)glycinamide + (6R)-10-formyltetrahydrofolate => N(2)-formyl-N(1)-(5-phospho-beta-D-ribosyl)glycinamide + (6S)-5,6,7,8-tetrahydrofolate + H(+) [RHEA:15053] PMID:2147474
  Cofactors: Mg(2+), Mn(2+)
  Evidence for the pathway: curator inference (PMID:2147474)

Sub-pathway: N(2)-formyl-N(1)-(5-phospho-D-ribosyl)glycinamide from N(1)-(5-phospho-D-ribosyl)glycinamide (10-formyl THF route)
Step 1 of 1: Trifunctional purine biosynthetic protein adenosine-3, gene GART, UniProt P21872, EC 6.3.4.13, 6.3.3.1, 2.1.2.2
  5-phospho-beta-D-ribosylamine + glycine + ATP => N(1)-(5-phospho-beta-D-ribosyl)glycinamide + ADP + phosphate + H(+) [RHEA:17453] PMID:2147474
  2-formamido-N(1)-(5-O-phospho-beta-D-ribosyl)acetamidine + ATP => 5-amino-1-(5-phospho-beta-D-ribosyl)imidazole + ADP + phosphate + H(+) [RHEA:23032] PMID:2147474
  N(1)-(5-phospho-beta-D-ribosyl)glycinamide + (6R)-10-formyltetrahydrofolate => N(2)-formyl-N(1)-(5-phospho-beta-D-ribosyl)glycinamide + (6S)-5,6,7,8-tetrahydrofolate + H(+) [RHEA:15053] PMID:2147474
  Cofactors: Mg(2+), Mn(2+)
  Evidence for the pathway: curator inference (PMID:2147474)

Sub-pathway: 5-amino-1-(5-phospho-D-ribosyl)imidazole from N(2)-formyl-N(1)-(5-phospho-D-ribosyl)glycinamide
Step 2 of 2: Trifunctional purine biosynthetic protein adenosine-3, gene GART, UniProt P21872, EC 6.3.4.13, 6.3.3.1, 2.1.2.2
  5-phospho-beta-D-ribosylamine + glycine + ATP => N(1)-(5-phospho-beta-D-ribosyl)glycinamide + ADP + phosphate + H(+) [RHEA:17453] PMID:2147474
  2-formamido-N(1)-(5-O-phospho-beta-D-ribosyl)acetamidine + ATP => 5-amino-1-(5-phospho-beta-D-ribosyl)imidazole + ADP + phosphate + H(+) [RHEA:23032] PMID:2147474
  N(1)-(5-phospho-beta-D-ribosyl)glycinamide + (6R)-10-formyltetrahydrofolate => N(2)-formyl-N(1)-(5-phospho-beta-D-ribosyl)glycinamide + (6S)-5,6,7,8-tetrahydrofolate + H(+) [RHEA:15053] PMID:2147474
  Cofactors: Mg(2+), Mn(2+)
  Evidence for the pathway: curator inference (PMID:2147474)

Sub-pathway: 5-amino-1-(5-phospho-D-ribosyl)imidazole-4-carboxylate from 5-amino-1-(5-phospho-D-ribosyl)imidazole (carboxylase route)
Step 1 of 1: Multifunctional protein ADE2, gene AIRC, UniProt P38024, EC 6.3.2.6, 4.1.1.21
  5-amino-1-(5-phospho-D-ribosyl)imidazole-4-carboxylate + L-aspartate + ATP = (2S)-2-[5-amino-1-(5-phospho-beta-D-ribosyl)imidazole-4-carboxamido]succinate + ADP + phosphate + 2 H(+) [RHEA:22628]
  5-amino-1-(5-phospho-D-ribosyl)imidazole-4-carboxylate + H(+) = 5-amino-1-(5-phospho-beta-D-ribosyl)imidazole + CO2 [RHEA:10792]

Sub-pathway: 5-amino-1-(5-phospho-D-ribosyl)imidazole-4-carboxamide from 5-amino-1-(5-phospho-D-ribosyl)imidazole-4-carboxylate
Step 1 of 2: Multifunctional protein ADE2, gene AIRC, UniProt P38024, EC 6.3.2.6, 4.1.1.21
  5-amino-1-(5-phospho-D-ribosyl)imidazole-4-carboxylate + L-aspartate + ATP = (2S)-2-[5-amino-1-(5-phospho-beta-D-ribosyl)imidazole-4-carboxamido]succinate + ADP + phosphate + 2 H(+) [RHEA:22628]
  5-amino-1-(5-phospho-D-ribosyl)imidazole-4-carboxylate + H(+) = 5-amino-1-(5-phospho-beta-D-ribosyl)imidazole + CO2 [RHEA:10792]
Step 2 of 2: Adenylosuccinate lyase, gene ADSL, UniProt P21265, EC 4.3.2.2
  N(6)-(1,2-dicarboxyethyl)-AMP = fumarate + AMP [RHEA:16853]
  (2S)-2-[5-amino-1-(5-phospho-beta-D-ribosyl)imidazole-4-carboxamido]succinate = 5-amino-1-(5-phospho-beta-D-ribosyl)imidazole-4-carboxamide + fumarate [RHEA:23920]
  Function: Catalyzes two non-sequential steps in de novo AMP synthesis: converts (S)-2-(5-amino-1-(5-phospho-D-ribosyl)imidazole-4-carboxamido)succinate (SAICAR) to fumarate plus 5-amino-1-(5-phospho-D-ribosyl)imidazole-4-carboxamide, and thereby also contributes to de novo IMP synthesis, and converts succinyladenosine monophosphate (SAMP) to AMP and fumarate.

Sub-pathway: 5-formamido-1-(5-phospho-D-ribosyl)imidazole-4-carboxamide from 5-amino-1-(5-phospho-D-ribosyl)imidazole-4-carboxamide (10-formyl THF route)
Step 1 of 1: Bifunctional purine biosynthesis protein ATIC, gene ATIC, UniProt P31335, EC 2.1.2.3, 3.5.4.10
  (6R)-10-formyltetrahydrofolate + 5-amino-1-(5-phospho-beta-D-ribosyl)imidazole-4-carboxamide => 5-formamido-1-(5-phospho-D-ribosyl)imidazole-4-carboxamide + (6S)-5,6,7,8-tetrahydrofolate [RHEA:22192] PMID:12501179
  10-formyldihydrofolate + 5-amino-1-(5-phospho-beta-D-ribosyl)imidazole-4-carboxamide => 5-formamido-1-(5-phospho-D-ribosyl)imidazole-4-carboxamide + 7,8-dihydrofolate [RHEA:59144]
  5-formamido-1-(5-phospho-D-ribosyl)imidazole-4-carboxamide => IMP + H2O [RHEA:18445]
  Regulation: AMP and XMP inhibit AICAR formyltransferase activity (By similarity). AICAR formyltransferase activity is competitively inhibited by 2-[5-hydroxy-3-methyl-1-(2-methyl-4-sulfo-phenyl)-1H-pyrazol-4-ylazo]-4-sulfo-benzoic acid (326203-A) (PubMed:15355974). FAICAR cyclization is competitively inhibited by 1,5-dihydroimidazo[4,5-c][1,2,6]thiadiazin-4(3H)-one-2,2-dioxide and the corresponding nucleoside and nucleoside monophosphate (PubMed:17324932).
  Location: Cytoplasm, cytosol
  Function: Bifunctional enzyme that catalyzes the last two steps of purine biosynthesis (PubMed:12501179). Acts as a transformylase that incorporates a formyl group to the AMP analog AICAR (5-amino-1-(5-phospho-beta-D-ribosyl)imidazole-4-carboxamide) to produce the intermediate formyl-AICAR (FAICAR) (PubMed:12501179). Can use both 10-formyldihydrofolate and 10-formyltetrahydrofolate as the formyl donor in this reaction. Also catalyzes the cyclization of FAICAR to inosine monophosphate (IMP). Promotes insulin receptor/INSR autophosphorylation and is involved in INSR internalization (By similarity).
  Evidence for the pathway: experimental (PMID:12501179)

Sub-pathway: IMP from 5-formamido-1-(5-phospho-D-ribosyl)imidazole-4-carboxamide
Step 1 of 1: Bifunctional purine biosynthesis protein ATIC, gene ATIC, UniProt P31335, EC 2.1.2.3, 3.5.4.10
  (6R)-10-formyltetrahydrofolate + 5-amino-1-(5-phospho-beta-D-ribosyl)imidazole-4-carboxamide => 5-formamido-1-(5-phospho-D-ribosyl)imidazole-4-carboxamide + (6S)-5,6,7,8-tetrahydrofolate [RHEA:22192] PMID:12501179
  10-formyldihydrofolate + 5-amino-1-(5-phospho-beta-D-ribosyl)imidazole-4-carboxamide => 5-formamido-1-(5-phospho-D-ribosyl)imidazole-4-carboxamide + 7,8-dihydrofolate [RHEA:59144]
  5-formamido-1-(5-phospho-D-ribosyl)imidazole-4-carboxamide => IMP + H2O [RHEA:18445]
  Regulation: AMP and XMP inhibit AICAR formyltransferase activity (By similarity). AICAR formyltransferase activity is competitively inhibited by 2-[5-hydroxy-3-methyl-1-(2-methyl-4-sulfo-phenyl)-1H-pyrazol-4-ylazo]-4-sulfo-benzoic acid (326203-A) (PubMed:15355974). FAICAR cyclization is competitively inhibited by 1,5-dihydroimidazo[4,5-c][1,2,6]thiadiazin-4(3H)-one-2,2-dioxide and the corresponding nucleoside and nucleoside monophosphate (PubMed:17324932).
  Location: Cytoplasm, cytosol
  Evidence for the pathway: by similarity
